# MetJ regulon

Organism: Pasteurella multocida subsp. multocida str. Pm70
Source: RegPrecise 3
Regulator type: Transcription factor
Regulation mode: repressor
Size: 8 genes in 6 operons
Method: comparative genomics reconstruction; positions are relative to the first gene's start codon

Regulated operons:
Operon metN-metI-metQ
  Site: GGAAATCT-(0)-AGACGTCT at -62 (score 7.3)
  metN (PM1728): Methionine ABC transporter ATP-binding protein
  metI (PM1729 (deprecated)): Methionine ABC transporter permease protein
  metQ (PM1730): Methionine ABC transporter substrate-binding protein
Operon metE
  Site: AGACGTTT-(0)-AGCCGTCT at -56 (score 7.9)
  metE (PM0420): 5-methyltetrahydropteroyltriglutamate-- homocysteine S-methyltransferase
Operon metB
  Site: AGACATCT-(0)-AGATAGCT at -61 (score 6.7)
  metB (PM0995): Cystathionine gamma-synthase (EC 2.5.1.48)
Operon metX
  Site: AGATGTTT-(0)-AGACGTCC at -70 (score 7.2)
  metX (PM0866): Homoserine O-acetyltransferase (EC 2.3.1.31)
Operon metF
  Site: AGCCATAT-(0)-AGACATCT at -43 (score 7.1)
  metF (PM0235): 5,10-methylenetetrahydrofolate reductase (EC 1.5.1.20)
Operon metJ
  Sites: GGATATCT-(0)-AGCAATCT at -97 (score 5.6); AGCAATCT-(0)-TAACGTCT at -89 (score 6.5)
  metJ (PM1290): S-adenosylmethionine-responsive transcriptional repressor MetJ

Biological process: Methionine metabolism; Methionine biosynthesis
Effector: S-adenosylmethionine
Regulator family: MetJ
Regulator locus tag: PM1290
Regulog: MetJ - Pasteurellales
